gramicidin S biosynthesis

Organisms with evidence: Aneurinibacillus migulanus
Source: MetaCyc
The source copy stores no step order; order and directions below are inferred from shared metabolites.

Identifier: PWY-6003
Pathway class: Antibiotic Biosynthesis
Expected taxonomic range: Bacillota

Reactions in order:
1. D-phenylalanyl-[gramicidin-S synthetase] + L-proline + L-valine + L-ornithine + L-leucine + 4 ATP => D-phenylalanyl-L-prolyl-L-valyl-L-ornithyl-L-leucyl-[NRPS-pcp] + 4 AMP + 4 diphosphate + 4 H+ (RXN-9677)
   enzyme: D-phenylalanyl-L-prolyl-L-valyl-L-ornithyl-L-leucyl-[NRPS-pcp] synthetase [Aneurinibacillus migulanus], encoded by grsB (P0C063); cofactors: 4'-phosphopantetheine, Mg2+
   follows step 3
2. 2 D-phenylalanyl-L-prolyl-L-valyl-L-ornithyl-L-leucyl-[NRPS-pcp] => gramicidin S + 2 gramicidin-S synthetase + 2 H+ (RXN-9678)
   enzyme: gramicidin S synthase [Aneurinibacillus migulanus], encoded by grsB (P0C063); cofactors: 4'-phosphopantetheine
3. L-phenylalanine + ATP + a gramicidin-S synthetase => D-phenylalanyl-[gramicidin-S synthetase] + AMP + diphosphate (RXN-9676)
   enzyme: D-phenylalanyl-[NRPS-pcp] synthetase [Aneurinibacillus migulanus], encoded by grsA (P0C061); cofactors: 4'-phosphopantetheine, Mg2+

Genes (2): grsB, grsA
